Overview of microRNA-27a biogenesis, highlighting key enzymes in miRNA biogenesis
MicroRNA-27a (miR-27a) in Solid Tumors: A Review Based on Mechanisms and Clinical Observations. Jingcheng Zhang, et al. Front Oncol. 2019;9:893. PMC6751266, F1

Overview of microRNA-27a biogenesis, highlighting key enzymes in miRNA biogenesis. miRNAs are produced in a tightly regulated pathway which is conserved across species. As a canonical biogenesis progress, the biogenesis of miR-27a begins with their transcription by RNA polymerase II (Pol II). Following RNA Pol II-mediated transcription, the first of two enzymatic cleavages produce pre-miRNAs. Drosha, a type III RNase, along with the cofactor DGCR8, binds to the primary miRNA (pri-miRNA) transcript. Two RNase domains that are present in Drosha mediate the cleavage of the 3′ and 5′ strands of pri-miRNAs to generate pre-miRNA (). Next, the exportin 5–RAN∙GTP complex (XPO 5) mediates the movement of pre-miRNAs from the nucleus into the cytosol. There, the RNase III Dicer combinding with TAR RNA binding protein (TRBP) binds to the pre-miRNAs and cleaves the terminal loop, producing a miRNA duplex. Then, incorporated into the RNA-induced silencing complex (RISC), miRNA duplex is processed by the argonaute (AGO) family of proteins to get the matured single-strand miRNA. For the function of miR-27a, on the one hand, the main function of the miRNA is that binding to selected mRNA to form a slienced mRNA duplex. On the other hand, miR-27a can form exosomes to release in to bloodstream. It is reported that miR-27a can regulate the immune system by affecting dentritic cells and macrophages. It is also reported that the exosomal miR-27a can regulate the EMT of cancer cells. Furthermore, the exosomal miR-27a in the bloodstream gives us new method of early diagnosis of cancers.

Possible Homo sapiens genes, matched automatically to the figure's text: DROSHA, DGCR8, XPO5
